Organism: Pseudomonas aeruginosa PAO1
Location: Cytoplasmic
General function: cellular response to heat, proteolysis, protein folding

## Gene Ontology
Process: cellular response to heat; proteolysis; protein folding

Protein: heat shock protein GrpE Hsp24; heat shock protein B25.3 (grpE, PA4762)